Relations of Homo sapiens stearoylcarnitine in Recon X, through Pathway Commons
Pathway Commons derived these pairs by rule from the database's reactions. Any PMIDs belong to those reactions, and may not test the pair.

stearoylcarnitine is produced from (R)-carnitine [PMID 1988962]; stearoyl-CoA(4-) [PMID 1988962].
stearoylcarnitine is used to produce (R)-carnitine [PMID 1528846, 1988962]; stearoyl-CoA(4-) [PMID 1528846, 1988962].
stearoylcarnitine reacts with coenzyme A(4-) [PMID 1528846, 1988962].